A human gene variant entry

[Variations]
- mutations; OmimVar: 130160

[Networks]
- Cytoskeleton in muscle cells (nt06539)

[Diseases]
- Congenital supravalvular aortic stenosis (H00553)
- Cutis laxa (H00557)

This variant is ELN mutation.
KEGG variant 2006v1, Homo sapiens
Type: Loss of function
Gene: ELN  elastin

[References]
- Merla G et al. Supravalvular aortic stenosis: elastin arteriopathy. Circ Cardiovasc Genet 5:692-6 (2012) PMID:23250899
